Reaction: beta-D-glucose (MNXM1364060) = D-glucose (MNXM1364061)
Mass and charge balanced.
Compounds:
- beta-D-glucose (MNXM1364060; chebi:15903), C6H12O6, charge 0, SMILES OC[C@H]1O[C@@H](O)[C@H](O)[C@@H](O)[C@@H]1O
- D-glucose (MNXM1364061; chebi:4167), C6H12O6, charge 0, SMILES OC[C@H]1OC(O)[C@H](O)[C@@H](O)[C@@H]1O

The same reaction in each source database:
- BiGG: D-Glucose = D-Glucose
- BiGG: Beta-D-Glucose = D-Glucose
- ModelSEED: D-Glucose = beta-D-Glucose
- VMH: beta D-glucose => D-glucose
- VMH: Beta-D-Glucose => D-glucose

Names: Aldose 1-epimerase (glucose); Alpha-D-Glucose 1-epimerase; D-glucose 1-epimerase; Aldose 1-epimerase; D-galactose 1-epimerase; R01602; aldose 1-epimerase; aldose mutarotase; alpha-D-Glucose 1-epimerase; galactose 1-epimerase; galactose mutarotase; mutarotase; R_A1E
EC numbers: 5.1.3.3 (aldose 1-epimerase)
Source identifiers: BiGG GALM1, BiGG GLCE, ModelSEED rxn01171, ModelSEED rxn34185, VMH GALM1r, VMH HMR_7745
MetaNetX MNXR134274
